XMP biosynthesis via salvage pathway in Clostridium perfringens (strain 13 / Type A)

Class: Purine metabolism

Sub-pathway: XMP from xanthine
Step 1 of 1: Xanthine phosphoribosyltransferase 1, gene xpt1 (CPE0335), UniProt Q8XNJ8, EC 2.4.2.22
  XMP + diphosphate = xanthine + 5-phospho-alpha-D-ribose 1-diphosphate [RHEA:10800]
  Location: Cytoplasm
  Evidence for the pathway: by sequence model
Step 1 of 1: Xanthine phosphoribosyltransferase 2, gene xpt2 (CPE1292), UniProt Q8XKV0, EC 2.4.2.22
  XMP + diphosphate = xanthine + 5-phospho-alpha-D-ribose 1-diphosphate [RHEA:10800]
  Location: Cytoplasm
  Evidence for the pathway: by sequence model
